isoeugenol monooxygenase
Rhea reaction RHEA:58068

Enzyme classification: EC 1.13.11.88, isoeugenol monooxygenase
Equation: (E)-isoeugenol + O2 = vanillin + acetaldehyde
Left side:
- (E)-isoeugenol [trans-isoeugenol]: CHEBI:50545; formula C10H12O2, charge 0; SMILES C/C=C/c1ccc(O)c(OC)c1
- O2 [dioxygen]: CHEBI:15379; formula O2, charge 0; SMILES O=O
Right side:
- vanillin: CHEBI:18346; formula C8H8O3, charge 0; SMILES COc1cc(C=O)ccc1O
- acetaldehyde: CHEBI:15343; formula C2H4O, charge 0; SMILES CC=O
Reaction SMILES (left to right): C/C=C/C1=CC=C(O)C(OC)=C1.O=O>>[H]C(=O)C1=CC(OC)=C(O)C=C1.[H]C(C)=O
Status: approved, chemically balanced.
Cross-references: MetaCyc RXN-20092

Enzymes curated in Swiss-Prot (4 proteins, 4 organisms):
- Moesziomyces aphidis (Pseudozyma aphidis): PaG_05861, Aromatic dioxygenase PaG_05861 (W3VHW6; physiological direction left-to-right; experimental; PMID:40747015)
- Pseudomonas nitroreducens: iem, Isoeugenol monooxygenase (C3VA26; physiological direction left-to-right; experimental; PMID:23391906, PMID:20091296)
- Pseudomonas putida (Arthrobacter siderocapsulatus): iso, Isoeugenol monooxygenase (A5HV13; physiological direction left-to-right; experimental; PMID:17516050)
- Thermothelomyces thermophilus (strain ATCC 42464 / BCRC 31852 / DSM 1799) (Sporotrichum thermophile): MYCTH_2309496, Aromatic dioxygenase (G2QIL8; physiological direction left-to-right; experimental; PMID:30376327, PMID:40747015)

Literature: PMID:16944125, PMID:17516050, PMID:10702906, PMID:23391906
